Kinetic measurements of one enzymatic reaction
Aspergillus fumigatus: fumigaclavine B O-acetyltransferase (EC 2.3.1.205), easN (Q4WZ64). Source: Ergot alkaloid biosynthesis in Aspergillus fumigatus: FgaAT catalyses the acetylation of fumigaclavine B (PMID 19672909).
  forward direction; rate law Michaelis-Menten; recombinant; pH 7.5, 37 °C; concentration(Fumigaclavine B) 0 to 0.001 M, kcat 0.6 ± 0.03 s^-1, concentration(Acetyl-CoA) 0.001 M, Km(Fumigaclavine B) 0.000147 ± 7e-06 M, concentration(unknown compound) 1.26e-08 M
  forward direction; rate law Michaelis-Menten; recombinant; pH 7.5, 37 °C; concentration(Acetyl-CoA) 0 to 0.001 M, concentration(unknown compound) 1.26e-08 M, kcat 0.6 ± 0.03 s^-1, concentration(Fumigaclavine B) 0.001 M, Km(Acetyl-CoA) 0.000122 ± 6e-06 M

Reaction: Acetyl-CoA + Fumigaclavine B <-> Coenzyme A + Fumigaclavine A (SABIO-RK)
Pathways: Biosynthesis of secondary metabolites; Indole alkaloid biosynthesis
KEGG Reaction: R10200